Organism: Erwinia tasmaniensis (strain DSM 17950 / CFBP 7177 / CIP 109463 / NCPPB 4357 / Et1/99)

Sub-pathway: CTP from cytidine
Step 1 of 3: Uridine kinase, gene udk (ETA_13170), UniProt B2VFR1, EC 2.7.1.48
  uridine + ATP = UMP + ADP + H(+) [RHEA:16825]
  cytidine + ATP = CMP + ADP + H(+) [RHEA:24674]
  Location: Cytoplasm
  Evidence for the pathway: by sequence model

Pathway: CTP biosynthesis via salvage pathway (pyrimidine metabolism) in Erwinia tasmaniensis (strain DSM 17950 / CFBP 7177 / CIP 109463 / NCPPB 4357 / Et1/99).
